Possible Homo sapiens genes, matched automatically to the figure's text: CPT2, ACOX1, ACY1, DGKE, DGKH, PAM

Caption: DEGs involved in glycerolipid metabolism and fatty acid degradation pathway. (A) Expression changes of DEGs involved in glycerolipid metabolism. (B) Expression changes of DEGs involved in fatty acid degradation. Red, genes with high expression levels; Green, gene with low expression levels; Rounded square frame: KEGG pathway names; square frame: enzymes; oval: intermediate product; black arrows: direction of metabolic pathway; L5D3, the third day of the last larval instar; W0, just wandering; W2, the second day during wandering; P0, just pupation; P3, the third day after pupation. DEGs involved in glycerolipid metabolism and fatty acid degradation pathways are listed in . Sn: stereo-specifically numbered; D:dextrorotation; L: laevorotation; O: oxidation; CoA: coenzyme A.
Paper: Comparative Transcriptome Analysis Provides Novel Insight into Morphologic and Metabolic Changes in the Fat Body during Silkworm Metamorphosis. Jian Peng, et al. Int J Mol Sci. 2018 Nov;19(11):3525. PMC6274779, F5
Pathway figure: DEGs involved in glycerolipid metabolism and fatty acid degradation pathway
